U5 snRNP biogenesis

Organism: Plasmodium falciparum 3D7
Source: Malaria Parasite Metabolic Pathways (MPMP)

Proteins in the map:
- Aar2: PF3D7_1305400 (AAR2 protein, putative)
- BRR2 (EC 3.6.4.13): PF3D7_0422500 (pre-mRNA-splicing helicase BRR2, putative)
- Jab1: PF3D7_1368100 (26S proteasome regulatory subunit RPN11, putative)
- Prp8: PF3D7_0405400 (pre-mRNA-processing-splicing factor 8, putative)
- Snu114: PF3D7_1451100 (elongation factor 2)

Category: Genetic Information Processing > Transcription - snRNP assembly
